A logical model


Species
- IL1B_e: levels 0-1; fixed. External source of interleukine-1 beta.
- IFNG_e: levels 0-1; fixed. External source of interferon gamma.
- IL2_e: levels 0-1; fixed. External source of interleukine-2.
- IL4_e: levels 0-1; fixed. External source of interleukine-4.
- IL6_e: levels 0-1; fixed. External source of interleukine-6.
- IL10_e: levels 0-1; fixed. External source of interleukine-10.
- IL12_e: levels 0-1; fixed. External source of interleukine-12.
- IL15_e: levels 0-1; fixed. External source of interleukine-15.
- IL21_e: levels 0-1; fixed. External source of interleukine-21.
- IL23_e: levels 0-1; fixed. External source of interleukine-23.
- IL27_e: levels 0-1; fixed. External source of interleukine-27.
- TGFB_e: levels 0-1; fixed. External source of Transforming Growth Factor beta.
- IL36_e: levels 0-1; fixed. External source of interleukine-36.
- IL33_e: levels 0-1; fixed. External source of interleukine-33.
- IL18_e: levels 0-1; fixed. External source of interleukine-18.
- IL25_e: levels 0-1; fixed. External source of interleukine-25.
- IFNB_e: levels 0-1; fixed. External source of interferon beta.
- IFNA_e: levels 0-1; fixed. External source of interferon alpha.
- IL1A_e: levels 0-1; fixed. External source of interleukine-1 alpha.
- IL29_e: levels 0-1; fixed. External source of interleukine-29 (IFNL1).
- APC: levels 0-1; fixed. Antigen Presenting Cell.
- TCR: levels 0-1. T-cell receptor.
- CD28: levels 0-1. CD28 provides a co-stimulatory signal to the TCR.
- IFNGR: levels 0-1
- IL36R: levels 0-1
- IL1R: levels 0-1
- IL2R: levels 0-2
- IL4R: levels 0-1
- IL6R: levels 0-1
- IL10R: levels 0-1
- IL12R: levels 0-1
- IL15R: levels 0-2
- IL21R: levels 0-1
- IL23R: levels 0-1
- IL27R: levels 0-1
- IFNAR: levels 0-1
- IFNAR1: levels 0-1. IFNAR1 is a subchain of IFNA receptor.
- IFNAR2: levels 0-1. IFNAR2 is a subchain of IFNA receptor.
- TGFBR: levels 0-1
- IFNGR1: levels 0-1. IFNGR1 is a subchain of the IFN-gamma receptor.
- IL1RAP: levels 0-1. IL1RAP is a subchain of IL-1, IL-33 and IL-36 receptors.
- IFNGR2: levels 0-1. IFNGR2 is a subchain of the IFN-gamma receptor.
- GP130: levels 0-1. Glycoprotein 130 (IL-6 Signal Transducer) is a subunit of IL-6, IL-21, IL-23 and IL-27 receptors.
- IL6RA: levels 0-1. IL-6 receptor alpha is a subchain of the IL-6 receptor.
- IL12RB1: levels 0-1. IL-12 receptor beta 1 is a subchain of the IL-12 and IL-23 receptors.
- common gamma chain: symbol CGC; levels 0-1. Common Chain Gamma (IL2RG) is a subchain shared by the IL-2, IL-4, IL-15 and IL-21 receptors.
- IL12RB2: levels 0-1. IL-12 receptor beta 2 is a subchain of the IL-12 receptor.
- IL10RB: levels 0-1. IL10 receptor beta is a subchain of the IL-10 and IL-29 receptor.
- IL10RA: levels 0-1. IL10 receptor alpha is a subchain of the IL-10 receptor.
- IL4RA: levels 0-1. IL-4 receptor alpha is a subchain of the IL-4 receptor.
- IL15RA: levels 0-1. IL-15 receptor alpha is a subchain of the IL-15 receptor.
- IL2RB: levels 0-1. IL-2 receptor beta is a subchain of the IL-2 and IL-15 receptors.
- IL2RA: levels 0-1. IL-2 receptor alpha (CD25) is a subchain of the IL-2 receptor.
- IL27RA: levels 0-1. IL-27 receptor alpha is a subchain of the IL-27 receptor.
- IL1R1: levels 0-1. IL1R1 is a subchain of IL-1 receptor.
- IL29R: levels 0-1
- IL17RB: levels 0-1. Receptor of the cytokine IL-25.
- IL18RAP: levels 0-1. IL18RAP is a subchain of the IL-18 receptor.
- IL18RA: levels 0-1. IL18RA (IL18R1) is a subchain of the IL-18 receptor.
- IL18R: levels 0-1
- ST2: levels 0-1. ST2 is a subchain of the IL-33 receptor.
- IL25R: levels 0-1
- IL33R: levels 0-1
- IL1RL2: levels 0-1. IL-1RL2 is a suchain of the IL-36 receptor.
- IL28RA: levels 0-1. IL28RA is a subchain of the IL-29 receptor.
- TBET: levels 0-1. Transcription factor T-bet.
- GATA3: levels 0-1. Transcription factor Gata3.
- RORGT: levels 0-1. Transcription factor Rorgammat.
- FOXP3: levels 0-1. Transcription factor Foxp3.
- BCL6: levels 0-1. Transcription factor Bcl6.
- IFNG: levels 0-1. Interferon gamma.
- IL4: levels 0-1. Interleukin 4.
- IL2: levels 0-1. Interleukin 2.
- IL17: levels 0-1. Interleukin 17.
- IL22: levels 0-1. Interleukin 22.
- IL9: levels 0-1. Interleukin 9.
- IL10: levels 0-1. Interleukin 10.
- IL3: levels 0-1. Interleukin 3.
- IL21: levels 0-1. Interleukin 21.
- IL5: levels 0-1. Interleukin 5.
- IL13: levels 0-1. Interleukin 13.
- IL6: levels 0-1. Interleukin 6.
- STAT1: levels 0-1. Transcription factor Stat1.
- STAT3: levels 0-1. Transcription factor Stat3.
- STAT4: levels 0-1. Transcription factor Stat4.
- STAT5: levels 0-2. Transcription factor Stat5.
- STAT6: levels 0-1. Transcription factor Stat6.
- cMAF: levels 0-1. Transcription factor c-Maf.
- PU1: levels 0-1. Transcription factor PU.1.
- TGFB: levels 0-1. Transformin growth factor, beta.
- SMAD3: levels 0-1. Transcription factor Smad3.
- IRF1: levels 0-1. Transcription factor Irf1.
- RUNX3: levels 0-1. Transcription factor Runx3.
- proliferation: levels 0-1. This component denotes cell proliferation.
- NFKB: levels 0-1. Transcription factor NF-kB.  The mammalian NF-kB family is composed of  NF-kB1, NF-kB2, RelA, RelB and c-Rel.
- NFAT: levels 0-1. Transcription factor NFAT.  The NFAT family is composed of NFATc1, NFATc2, NFATc3, NFATc4 and NFATc5.  The nucleus localisation of NFATc1 to NFATc4 depends on TCR activation.
- IKB: levels 0-1. Protein IkappaB.
- IL31: levels 0-1. Interleukin 31.
- IL25: levels 0-1. Interleukin 25.
- IL35: levels 0-1. Interleukin 35.
- IL24: levels 0-1. Interleukin 24.

Logical rules
- TCR: level 1 if APC; otherwise 0
   inputs: APC (activates)
- CD28: level 1 if APC; otherwise 0
   inputs: APC (activates)
- IFNGR: level 1 if IFNGR1 and IFNGR2 and (IFNG or IFNG_e); otherwise 0
   inputs: IFNGR1 (activates), IFNG_e (activates), IFNGR2 (activates), IFNG (activates)
- IL36R: level 1 if IL36_e and IL1RL2 and IL1RAP; otherwise 0
   inputs: IL1RL2 (activates), IL36_e (activates), IL1RAP (activates)
- IL1R: level 1 if (IL1B_e or IL1A_e) and IL1RAP and IL1R1; otherwise 0
   inputs: IL1A_e (activates), IL1B_e (activates), IL1R1 (activates), IL1RAP (activates)
- IL2R: level 2 if CGC and IL2RB and IL2RA and (IL2 or IL2_e); level 1 if CGC and IL2RB and not IL2RA and (IL2 or IL2_e); otherwise 0
   inputs: IL2 (activates), IL2RA (activates), IL2_e (activates), IL2RB (activates), common gamma chain (activates)
- IL4R: level 1 if CGC and IL4RA and (IL4 or IL4_e); otherwise 0
   inputs: IL4_e (activates), IL4 (activates), common gamma chain (activates), IL4RA (activates)
- IL6R: level 1 if GP130 and IL6RA and (IL6_e or IL6); otherwise 0
   inputs: IL6 (activates), GP130 (activates), IL6_e (activates), IL6RA (activates)
- IL10R: level 1 if IL10RA and IL10RB and (IL10 or IL10_e); otherwise 0
   inputs: IL10RA (activates), IL10 (activates), IL10_e (activates), IL10RB (activates)
- IL12R: level 1 if IL12RB1 and IL12RB2 and IL12_e; otherwise 0
   inputs: IL12_e (activates), IL12RB1 (activates), IL12RB2 (activates)
- IL15R: level 1 if CGC and IL15RA and IL2RB and IL15_e; otherwise 0
   inputs: IL2RB (activates), IL15_e (activates), IL15RA (activates), common gamma chain (activates)
- IL21R: level 1 if GP130 and CGC and (IL21 or IL21_e); otherwise 0
   inputs: IL21_e (activates), IL21 (activates), GP130 (activates), common gamma chain (activates)
- IL23R: level 1 if GP130 and IL12RB1 and IL23_e and STAT3 and RORGT; otherwise 0
   inputs: IL12RB1 (activates), GP130 (activates), RORGT (activates), STAT3 (activates), IL23_e (activates)
- IL27R: level 1 if GP130 and IL27RA and IL27_e; otherwise 0
   inputs: IL27RA (activates), GP130 (activates), IL27_e (activates)
- IFNAR: level 1 if (IFNA_e or IFNB_e) and IFNAR1 and IFNAR2; otherwise 0
   inputs: IFNB_e (activates), IFNAR2 (activates), IFNA_e (activates), IFNAR1 (activates)
- TGFBR: level 1 if TGFB or TGFB_e; otherwise 0
   inputs: TGFB_e (activates), TGFB (activates)
- IL12RB2: level 1 if not STAT6; otherwise 0
   inputs: STAT6 (inhibits)
- IL2RA: level 1 if (SMAD3 or FOXP3 or STAT5 or NFKB) and NFAT; otherwise 0
   inputs: NFKB (activates), FOXP3 (activates), SMAD3 (activates), STAT5 (activates), NFAT (activates)
- IL1R1: level 1 if STAT3; otherwise 0
   inputs: STAT3 (activates)
- IL29R: level 1 if IL29_e and IL28RA and IL10RB; otherwise 0
   inputs: IL28RA (activates), IL29_e (activates), IL10RB (activates)
- IL18R: level 1 if IL18_e and IL18RAP and IL18RA and STAT4; otherwise 0
   inputs: IL18RAP (activates), IL18RA (activates), IL18_e (activates), STAT4 (activates)
- ST2: level 1 if GATA3; otherwise 0
   inputs: GATA3 (activates)
- IL25R: level 1 if IL17RB and (IL25_e or IL25); otherwise 0
   inputs: IL17RB (activates), IL25 (activates), IL25_e (activates)
- IL33R: level 1 if IL33_e and ST2 and IL1RAP; otherwise 0
   inputs: ST2 (activates), IL33_e (activates), IL1RAP (activates)
- TBET: level 1 if (TBET or STAT1 or IL36R) and not BCL6 and not RORGT; otherwise 0
   inputs: IL36R (activates), TBET (activates), STAT1 (activates), RORGT (inhibits), BCL6 (inhibits)
- GATA3: level 1 if not GATA3 and not TBET and (STAT6 or IL25R) and not BCL6 and not PU1 and not IL29R; level 1 if GATA3 and not BCL6 and not PU1 and not IL29R; otherwise 0
   inputs: PU1 (inhibits), IL25R (activates), TBET (inhibits), STAT6 (activates), GATA3 (activates), IL29R (inhibits), BCL6 (inhibits)
- RORGT: level 1 if TGFBR and STAT3 and not BCL6 and not FOXP3; otherwise 0
   inputs: FOXP3 (inhibits), STAT3 (activates), TGFBR (activates), BCL6 (inhibits)
- FOXP3: level 1 if STAT5 and NFAT and FOXP3 and not STAT6; level 1 if STAT5 and NFAT and not FOXP3 and SMAD3 and not STAT1 and not (STAT3 and RORGT) and not STAT6; otherwise 0
   inputs: STAT1 (inhibits), RORGT (inhibits), STAT6 (inhibits), FOXP3 (activates), SMAD3 (activates), STAT5 (activates), STAT3 (inhibits), NFAT (activates)
- BCL6: level 1 if (STAT1 or STAT3 or STAT4) and not TBET and not STAT5; level 1 if STAT3 and STAT4 and not TBET; otherwise 0
   inputs: TBET (inhibits), STAT1 (activates), STAT5 (inhibits), STAT3 (activates), STAT4 (activates)
- IFNG: level 1 if proliferation and not FOXP3 and NFAT and ((TBET and RUNX3) or STAT4 or IL18R); otherwise 0
   inputs: RUNX3 (activates), IL18R (activates), TBET (activates), proliferation (activates), FOXP3 (inhibits), STAT4 (activates), NFAT (activates)
- IL4: level 1 if NFAT and proliferation and GATA3 and (STAT5 or cMAF) and not FOXP3 and not ((TBET and RUNX3) or IRF1); otherwise 0
   inputs: RUNX3 (inhibits), TBET (inhibits), proliferation (activates), FOXP3 (inhibits), STAT5 (activates), IRF1 (inhibits), cMAF (activates), GATA3 (activates), NFAT (activates)
- IL2: level 1 if (NFAT or NFKB) and not TBET and not FOXP3 and not (STAT5 and STAT6); level 1 if NFAT and TBET and not FOXP3 and not (STAT5 and STAT6); otherwise 0
   inputs: NFKB (activates), TBET (inhibits), STAT6 (inhibits), FOXP3 (inhibits), STAT5 (inhibits), NFAT (activates)
- IL17: level 1 if NFAT and proliferation and RORGT and NFKB and STAT3 and not (FOXP3 and STAT1 and STAT5 and STAT6); otherwise 0
   inputs: NFKB (activates), proliferation (activates), STAT1 (inhibits), RORGT (activates), STAT6 (inhibits), FOXP3 (inhibits), STAT5 (inhibits), STAT3 (activates), NFAT (activates)
- IL22: level 1 if proliferation and NFAT and (STAT3 or STAT1) and not cMAF; otherwise 0
   inputs: proliferation (activates), STAT1 (activates), STAT3 (activates), cMAF (inhibits), NFAT (activates)
- IL9: level 1 if (NFKB or NFAT) and proliferation and (SMAD3 or PU1 or IL33R) and STAT6; otherwise 0
   inputs: PU1 (activates), NFKB (activates), proliferation (activates), STAT6 (activates), SMAD3 (activates), IL33R (activates), NFAT (activates)
- IL10: level 1 if (GATA3 or STAT3 or STAT4 or cMAF or IRF1) and NFAT and proliferation and not IL18R and not IL33R; otherwise 0
   inputs: IL18R (inhibits), proliferation (activates), IL33R (inhibits), STAT3 (activates), IRF1 (activates), cMAF (activates), GATA3 (activates), STAT4 (activates), NFAT (activates)
- IL3: level 1 if GATA3 and proliferation and NFAT; otherwise 0
   inputs: proliferation (activates), GATA3 (activates), NFAT (activates)
- IL21: level 1 if NFAT and proliferation and (STAT3 or cMAF or STAT4); otherwise 0
   inputs: proliferation (activates), STAT3 (activates), cMAF (activates), STAT4 (activates), NFAT (activates)
- IL5: level 1 if proliferation and NFAT and (GATA3 or cMAF or IL33R) and not FOXP3; otherwise 0
   inputs: proliferation (activates), FOXP3 (inhibits), IL33R (activates), cMAF (activates), GATA3 (activates), NFAT (activates)
- IL13: level 1 if proliferation and NFAT and (GATA3 or cMAF or IL33R) and not FOXP3; otherwise 0
   inputs: proliferation (activates), FOXP3 (inhibits), IL33R (activates), cMAF (activates), GATA3 (activates), NFAT (activates)
- IL6: level 1 if proliferation and NFAT and STAT3; otherwise 0
   inputs: proliferation (activates), STAT3 (activates), NFAT (activates)
- STAT1: level 1 if IFNAR or IFNGR or IL27R; otherwise 0
   inputs: IFNGR (activates), IFNAR (activates), IL27R (activates)
- STAT3: level 1 if IL6R or IL23R or IL1R or IL21R or IL27R; otherwise 0
   inputs: IL6R (activates), IL21R (activates), IL27R (activates), IL10R (activates), IL1R (activates), IL23R (activates)
- STAT4: level 1 if IL12R and not GATA3; otherwise 0
   inputs: IL12R (activates), GATA3 (inhibits)
- STAT5: level 2 if IL2R:2; level 1 if not IL2R:2 and (IL2R:1 or IL15R); otherwise 0
   inputs: IL2R (regulates), IL15R (activates)
- STAT6: level 1 if IL4R; otherwise 0
   inputs: IL4R (activates)
- cMAF: level 1 if TGFBR and STAT3; otherwise 0
   inputs: STAT3 (activates), TGFBR (activates)
- PU1: level 1 if TGFBR; otherwise 0
   inputs: TGFBR (activates)
- TGFB: level 1 if NFAT and proliferation and FOXP3; otherwise 0
   inputs: proliferation (activates), FOXP3 (activates), NFAT (activates)
- SMAD3: level 1 if TGFBR; otherwise 0
   inputs: TGFBR (activates)
- IRF1: level 1 if STAT1; otherwise 0
   inputs: STAT1 (activates)
- RUNX3: level 1 if TBET; otherwise 0
   inputs: TBET (activates)
- proliferation: level 1 if STAT5:2 or proliferation; otherwise 0
   inputs: proliferation (activates), STAT5 (activates)
- NFKB: level 1 if not IKB and not FOXP3; otherwise 0
   inputs: IKB (inhibits), FOXP3 (inhibits)
- NFAT: level 1 if TCR and CD28; otherwise 0
   inputs: CD28 (activates), TCR (activates)
- IKB: level 1 if not TCR; otherwise 0
   inputs: TCR (inhibits)
- IL31: level 1 if NFAT and proliferation and STAT6; otherwise 0
   inputs: proliferation (activates), STAT6 (activates), NFAT (activates)
- IL25: level 1 if NFAT and proliferation and GATA3; otherwise 0
   inputs: proliferation (activates), GATA3 (activates), NFAT (activates)
- IL35: level 1 if NFAT and proliferation and FOXP3; otherwise 0
   inputs: proliferation (activates), FOXP3 (activates), NFAT (activates)
- IL24: level 1 if NFAT and proliferation and STAT6; otherwise 0
   inputs: proliferation (activates), STAT6 (activates), NFAT (activates)

This is Th_differentiation (GINsim logical model, repository GINsim/GINsim.github.io).



Antigen Presenting Cell.